Signaling pathways in hair follicle stem cells
Regulation of signaling pathways in hair follicle stem cells. Xiaoxiang Wang, et al. Burns Trauma. 2022;10:tkac022. PMC9250793, F2

Mechanism of transforming growth factor-β/bone morphogenetic protein (TGF-β/BMP) signaling pathway. The TGF-β/BMP ligand binds to the receptor to form a binary complex, while the type II receptor activates the type I receptor, which further phosphorylates the R-Smad protein so that it can bind to Co-Smad4, enter the nucleus and activate a series of downstream target genes
